Malonyl-CoA biosynthesis in Listeria welshimeri serovar 6b (strain ATCC 35897 / DSM 20650 / CCUG 15529 / CIP 8149 / NCTC 11857 / SLCC 5334 / V8)

Class: Lipid metabolism

Sub-pathway: malonyl-CoA from acetyl-CoA
Step 1 of 1: Acetyl-coenzyme A carboxylase carboxyl transferase subunit alpha, gene accA (lwe1585), UniProt A0AJ21, EC 2.1.3.15
  N(6)-carboxybiotinyl-L-lysyl-[protein] + acetyl-CoA = N(6)-biotinyl-L-lysyl-[protein] + malonyl-CoA [RHEA:54728]
  Location: Cytoplasm
  Evidence for the pathway: by sequence model
Step 1 of 1: Acetyl-coenzyme A carboxylase carboxyl transferase subunit beta, gene accD (lwe1586), UniProt A0AJ22, EC 2.1.3.15
  N(6)-carboxybiotinyl-L-lysyl-[protein] + acetyl-CoA = N(6)-biotinyl-L-lysyl-[protein] + malonyl-CoA [RHEA:54728]
  Cofactors: Zn(2+)
  Location: Cytoplasm
  Function: Component of the acetyl coenzyme A carboxylase (ACC) complex. Biotin carboxylase (BC) catalyzes the carboxylation of biotin on its carrier protein (BCCP) and then the CO(2) group is transferred by the transcarboxylase to acetyl-CoA to form malonyl-CoA.
  Evidence for the pathway: by sequence model
